Relations of Homo sapiens SLFN5 in Comparative Toxicogenomics Database, through Pathway Commons
Pathway Commons computed the links between genes from records about chemicals. Many just mean that two genes share a chemical or a treatment in the cited papers.

SLFN5 has its expression controlled by NOG [PMID 27188386]; TGFB1 [PMID 30165855].
SLFN5 is affected by 17alpha-ethynylestradiol [PMID 20170705, 26865667]; 17beta-estradiol [PMID 30165855]; 2,2',4,4'-Tetrabromodiphenyl ether [PMID 31173147]; Arsenic Trioxide [PMID 26705709, 30093655]; CGP 52608 [PMID 28238834]; Copper [PMID 20971185]; Resveratrol [PMID 23557933]; aflatoxin B1 [PMID 20106945, 27153756]; all-trans-retinoic acid [PMID 30093655, 33167477]; alpha phellandrene [PMID 25075043]; amiodarone [PMID 19774075]; aristolochic acid A [PMID 33212167]; benzo[a]pyrene [PMID 20064835, 20106945, 27901495]; birabresib [PMID 35486664]; bisphenol A [PMID 20170705, 25181051, 29275510, 32156529, 34186270]; copper(II) sulfate [PMID 19549813]; cyclosporin A [PMID 19159671, 20106945, 25562108, 27989131]; dimethylarsinous acid [PMID 23487506]; disodium selenite [PMID 24383545]; diuron [PMID 35967413]; dorsomorphin [PMID 27188386]; doxorubicin [PMID 29803840]; entinostat [PMID 27188386]; geldanamycin [PMID 26705709]; genistein [PMID 18847459, 26865667].
SLFN5 is affected by ivermectin [PMID 32959892]; methylmercury chloride [PMID 28001369]; nickel atom [PMID 24768652, 25583101]; ochratoxin A [PMID 30559759]; panobinostat [PMID 27188386]; paracetamol [PMID 21420995, 26497421, 26690555, 29067470]; perfluorononanoic acid [PMID 32588087]; perfluorooctanoic acid [PMID 36326898]; phenethyl isothiocyanate [PMID 26678675]; phenobarbital [PMID 19159669]; phenylmercury acetate [PMID 26272509, 27188386]; polychlorobiphenyl [PMID 21334430]; sodium arsenite [PMID 22714537, 34032870]; sunitinib [PMID 31533062]; trichostatin A [PMID 24935251, 26272509, 27188386]; urethane [PMID 28818685]; valproic acid [PMID 23179753, 24383497, 24935251, 26272509, 27188386, 29154799]; vorinostat [PMID 27188386]; zoledronic acid [PMID 24714768].
SLFN5 is in a complex with RORA.